anaerobic dimethyl sulfoxide reductase subunit C
KEGG ortholog K07308
Symbol: dmsC

Reactions catalysed:
- Dimethyl sulfide + Menaquinone + H2O <=> Dimethyl sulfoxide + Menaquinol (R09501)

Pathways:
- Sulfur metabolism (map00920)
- Metabolic pathways (map01100)
- Microbial metabolism in diverse environments (map01120)

Functional classification:
- KEGG Orthology (KO) > Brite Hierarchies > Protein families: signaling and cellular processes > Transporters
- Transporters > Other transporters > Transmembrane electron carriers

Genes in model organisms:
- Escherichia coli K-12 MG1655: dmsC

Cross-references:
- COG: COG3302
- TC: 5.A.3.3.2

References:
- Rothery RA et al. Interactions between the molybdenum cofactor and iron-sulfur clusters of Escherichia coli dimethylsulfoxide reductase. J Biol Chem 274:13002-9 (1999) doi:10.1074/jbc.274.19.13002
- Bilous PT et al. Nucleotide sequence of the dmsABC operon encoding the anaerobic dimethylsulphoxide reductase of Escherichia coli. Mol Microbiol 2:785-95 (1988) PMID:3062312
